Reaction: H(+) (MNXM1) [side 1] + ADP (MNXM40333) [side 1] + 3''-deamino-3''-hydroxykanamycin B (MNXM97658) [side 2] + phosphate (MNXM9) [side 1] = ATP (MNXM3) [side 1] + 3''-deamino-3''-hydroxykanamycin B (MNXM97658) [side 1] + H2O (WATER) [side 1]
Mass and charge balanced. Transport between compartments.
Compounds:
- H(+) (MNXM1; mnx:PROTON), H, charge 1, SMILES [H+]
- ADP (MNXM40333; chebi:456216), C10H12N5O10P2, charge -3, SMILES NC1=NC=NC2=C1N=CN2[C@@H]1O[C@H](COP(=O)([O-])OP(=O)([O-])[O-])[C@@H](O)[C@H]1O
- 3''-deamino-3''-hydroxykanamycin B (MNXM97658; chebi:72944), C18H40N4O11, charge 4, SMILES [NH3+]C[C@H]1O[C@H](O[C@H]2[C@H](O)[C@@H](O[C@H]3O[C@H](CO)[C@@H](O)[C@H](O)[C@H]3O)[C@H]([NH3+])C[C@@H]2[NH3+])[C@H]([NH3+])[C@@H](O)[C@@H]1O
- phosphate (MNXM9; chebi:43474), HO4P, charge -2, SMILES [H]OP(=O)([O-])[O-]
- ATP (MNXM3; chebi:30616), C10H12N5O13P3, charge -4, SMILES NC1=NC=NC2=C1N=CN2[C@@H]1O[C@H](COP(=O)([O-])OP(=O)([O-])OP(=O)([O-])[O-])[C@@H](O)[C@H]1O
- H2O (WATER; mnx:WATER), H2O, charge 0, SMILES [H]O[H]

The same reaction in each source database:
- ModelSEED: H2O [inside] + ATP [inside] + 3''-deamino-3''-hydroxykanamycin B [inside] = ADP [inside] + Phosphate [inside] + H+ [inside] + 3''-deamino-3''-hydroxykanamycin B [outside]

Names: xenobiotic-transporting ATPase; 3.6.3.44-RXN.ce.metaexp.CPD-14139_CPD-14139; ATP phosphohydrolase (steroid-exporting); ATP phosphohydrolase (xenobiotic-exporting); MDR protein; P-glycoprotein; PDR protein; multidrug-resistance protein; pleiotropic-drug-resistance protein; steroid-transporting ATPase
EC numbers: 3.6.3.44 (Transferred entry: 7.6.2.2)
Source identifiers: ModelSEED rxn18793
MetaNetX MNXR175095
